3-(3,7,11,15,19,23-decamethyltetracosa-2,6,10,14,18,22-hexaenyl) -4-hydroxy-5-methoxy-benzoic acid (cpd25896) in ModelSEED biochemistry

formula C58H87O4, charge -1, mass 848.0; SMILES COc1cc(C(=O)[O-])cc(C/C=C(\C)CC/C=C(\C)CC/C=C(\C)CC/C=C(\C)CC/C=C(\C)CC/C=C(\C)CC/C=C(\C)CC/C=C(\C)CC/C=C(\C)CCC=C(C)C)c1O; InChIKey WCQCNOIKXGNDLX-RDSVHMIISA-M

Synonyms: 3-[(2E,6E,10E,14E,18E,22E,26E,30E,34E)-3,7,11,15,19,23,27,31,35,39-decamethyltetraconta-2,6,10,14,18,22,26,30,34,38-decaen-1-yl]-4-hydroxy-5-methoxybenzoate; 3-decaprenyl-4-hydroxy-5-methoxybenzoate; 3-methoxy-4-hydroxy-5-all-trans-decaprenylbenzoate; 3-methoxy-4-hydroxy-5-decaprenylbenzoate; 4-hydroxy-3-methoxy-5-decaprenylbenzoate; all-trans-3-decaprenyl-4-hydroxy-5-methoxybenzoate; all-trans-4-hydroxy-3-methoxy-5-decaprenylbenzoate

MetaCyc CPD-9897; ChEBI 62796

Formed in:
- S-Adenosyl-L-methionine + 3,4-dihydroxy-5-all-trans-decaprenylbenzoate <=> S-Adenosyl-homocysteine + H+ + 3-(3,7,11,15,19,23-decamethyltetracosa-2,6,10,14,18,22-hexaenyl) -4-hydroxy-5-methoxy-benzoic acid (rxn22115, EC 2.1.1.114)
Consumed in:
- H+ + 3-(3,7,11,15,19,23-decamethyltetracosa-2,6,10,14,18,22-hexaenyl) -4-hydroxy-5-methoxy-benzoic acid => CO2 + 2-methoxy-6-(all-trans-decaprenyl)phenol (rxn25481, EC 4.1.1.-)